Alternate Carbon Metabolism in Shigella flexneri 5 str. 8401
Subsystem of iSFV_1184, a genome-scale metabolic model of Shigella flexneri 5 str. 8401. It holds 150 reactions and 131 genes.

reaction | equation | compartment | EC | gene rule | PMID
A5PISO: Arabinose-5-phosphate isomerase | D-Ribulose 5-phosphate <=> D-Arabinose 5-phosphate | cytosol | 5.3.1.13 | yrbH or gutQ | -
AAMYL: Alpha-amylase | 1,4-alpha-D-glucan => Maltohexaose | cytosol | - | amyA | -
AMALT4: Amylomaltase (maltohexaose) | Maltose + Maltohexaose => D-Glucose + Maltoheptaose | cytosol | 2.4.1.25 | malQ | -
GLCATr: D-glucose O-acetyltransferase | Acetyl-CoA + D-Glucose <=> 6-Acetyl-D-glucose + CoA | cytosol | 2.3.1.79 | ylaD | -
MLTP3: Maltodextrin phosphorylase (maltoheptaose) | Maltoheptaose + Phosphate <=> D-Glucose 1-phosphate + Maltohexaose | cytosol | 2.4.1.1 | malP | -
MLTP1: Maltodextrin phosphorylase (maltopentaose) | Maltopentaose + Phosphate <=> D-Glucose 1-phosphate + Maltotetraose | cytosol | 2.4.1.1 | malP | -
MLTP2: Maltodextrin phosphorylase (maltohexaose) | Maltohexaose + Phosphate <=> D-Glucose 1-phosphate + Maltopentaose | cytosol | 2.4.1.1 | malP | -
PGMT: Phosphoglucomutase | D-Glucose 1-phosphate <=> D-Glucose 6-phosphate | cytosol | 5.4.2.2, 5.4.2.8, 5.4.2.5 | yqaB or pgm | -
FRULYSDG: Fructoselysine phosphate deglycase | Fructoselysine Phosphate + H2O <=> D-Glucose 6-phosphate + L-Lysine | cytosol | - | yhfN | -
UGLT: UDPglucose--hexose-1-phosphate uridylyltransferase | Alpha-D-Galactose 1-phosphate + UDPglucose <=> D-Glucose 1-phosphate + UDPgalactose | cytosol | 2.7.7.12 | galT | -
UDPG4E: UDPglucose 4-epimerase | UDPglucose <=> UDPgalactose | cytosol | 5.1.3.2 | galE | -
AMALT3: Amylomaltase (maltopentaose) | Maltose + Maltopentaose => D-Glucose + Maltohexaose | cytosol | 2.4.1.25 | malQ | -
MLTG4: Maltodextrin glucosidase (maltohexaose) | H2O + Maltohexaose => D-Glucose + Maltopentaose | cytosol | 3.2.1.20 | malZ | -
MLTG3: Maltodextrin glucosidase (maltopentaose) | H2O + Maltopentaose => D-Glucose + Maltotetraose | cytosol | 3.2.1.20, 3.2.1.74 | malZ | -
AMALT2: Amylomaltase (maltotetraose) | Maltose + Maltotetraose => D-Glucose + Maltopentaose | cytosol | 2.4.1.25 | malQ | -
MLTG2: Maltodextrin glucosidase (maltotetraose) | H2O + Maltotetraose => D-Glucose + Maltotriose | cytosol | - | malZ | -
AMALT1: Amylomaltase (maltotriose) | Maltose + Maltotriose => D-Glucose + Maltotetraose | cytosol | 2.4.1.25 | malQ | -
MLTG1: Maltodextrin glucosidase (maltotriose) | H2O + Maltotriose => D-Glucose + Maltose | cytosol | 3.2.1.20 | malZ | -
MALTATr: Maltose O-acetyltransferase | Acetyl-CoA + Maltose <=> Acetyl-maltose + CoA | cytosol | 2.3.1.79 | ylaD | -
MLTG5: Maltodextrin glucosidase (maltoheptaose) | H2O + Maltoheptaose => D-Glucose + Maltohexaose | cytosol | 3.2.1.20 | malZ | -
AAMYLpp: Alpha-amylase (periplasm) | 1,4-alpha-D-glucan => Maltohexaose | periplasm | - | malS | -
AB6PGH: Arbutin 6-phosphate glucohydrolase | Arbutin 6-phosphate + H2O => D-Glucose 6-phosphate + Hydroquinone | cytosol | 3.2.1.86 | bglA | -
ACGAL1PPpp: N-acetyl-D-galactosamine 1-phosphatase (periplasm) | N-Acetyl-D-galactosamine 1-phosphate + H2O => N-Acetyl-D-galactosamine + Phosphate | periplasm | 3.1.3.10 | - | -
ACGAM1PPpp: N-acetyl-D-glucosamine 1-phosphatase (periplasm) | N-Acetyl-D-glucosamine 1-phosphate + H2O => N-Acetyl-D-glucosamine + Phosphate | periplasm | 3.1.3.10 | - | -
ACM6PH: N-acetylmuramate 6-phosphate hydrolase | N-acetylmuramate 6-phosphate + H2O => N-Acetyl-D-glucosamine 6-phosphate + D-Lactate | cytosol | 4.2.1.126 | yfeU | -
AGDC: N-acetylglucosamine-6-phosphate deacetylase | N-Acetyl-D-glucosamine 6-phosphate + H2O => Acetate + D-Glucosamine 6-phosphate | cytosol | 3.5.1.25 | nagA | -
G6PDA: Glucosamine-6-phosphate deaminase | D-Glucosamine 6-phosphate + H2O => D-Fructose 6-phosphate + Ammonium | cytosol | 3.5.99.6 | nagB | -
F6PP: D-fructose 6-phosphate phosphatase | D-Fructose 6-phosphate + H2O => D-Fructose + Phosphate | cytosol | - | SFV_0805 | -
HEX7: Hexokinase (D-fructose:ATP) | ATP + D-Fructose => ADP + D-Fructose 6-phosphate + H+ | cytosol | 2.7.1.1, 2.7.1.4 | yajF | -
M1PD: Mannitol-1-phosphate 5-dehydrogenase | D-Mannitol 1-phosphate + NAD+ <=> D-Fructose 6-phosphate + H+ + NADH | cytosol | 1.1.1.17 | mtlD | -
MAN6PI: Mannose-6-phosphate isomerase | D-Mannose 6-phosphate <=> D-Fructose 6-phosphate | cytosol | 5.3.1.8 | manA | -
SBTPD: Sorbitol-6-phosphate dehydrogenase | NAD+ + D-Sorbitol 6-phosphate <=> D-Fructose 6-phosphate + H+ + NADH | cytosol | 1.1.1.140 | srlD | -
AMANAPEr: N-acetylmannosamine 6-phosphate epimerase | N-Acetyl-D-mannosamine 6-phosphate <=> N-Acetyl-D-glucosamine 6-phosphate | cytosol | 5.1.3.9 | yhcJ | -
ACNML: N-Acetylneuraminate lyase | N-Acetylneuraminate => N-Acetyl-D-mannosamine + Pyruvate | cytosol | 4.1.3.3 | nanA | -
AMANK: N-acetyl-D-mannosamine kinase | N-Acetyl-D-mannosamine + ATP => N-Acetyl-D-mannosamine 6-phosphate + ADP + H+ | cytosol | 2.7.1.60 | yhcI | -
ADNUC: Adenosine hydrolase | Adenosine + H2O => Adenine + D-Ribose | cytosol | 3.2.2.8, 3.2.2.7, 3.2.2.1 | yaaF | -
RBK: Ribokinase | ATP + D-Ribose => ADP + H+ + Alpha-D-Ribose 5-phosphate | cytosol | 2.7.1.15 | rbsK | -
PPM: Phosphopentomutase | Alpha-D-Ribose 1-phosphate <=> Alpha-D-Ribose 5-phosphate | cytosol | 5.4.2.7, 5.4.2.2 | yhfW or deoB | -
R5PP: Ribose 5-phosphate phosphatase | H2O + Alpha-D-Ribose 5-phosphate => Phosphate + D-Ribose | cytosol | - | SFV_0805 | -
ALDD3y: Aldehyde dehydrogenase (propanal, NADP) | H2O + NADP+ + Propanal => 2 H+ + NADPH + Propionate (n-C3:0) | cytosol | - | aldB | -
ACCOAL: Acetate-CoA ligase (ADP-forming) | ATP + CoA + Propionate (n-C3:0) => ADP + Phosphate + Propanoyl-CoA | cytosol | 6.2.1.13 | acs | -
PPCSCT: Propanoyl-CoA: succinate CoA-transferase | Propanoyl-CoA + Succinate => Propionate (n-C3:0) + Succinyl-CoA | cytosol | 2.8.3.1 | ygfH | -
PPAKr: Propionate kinase | ADP + Propanoyl phosphate <=> ATP + Propionate (n-C3:0) | cytosol | 2.7.2.15 | tdcD | -
MMM: Methylmalonyl-CoA mutase | Succinyl-CoA => (S)-Methylmalonyl-CoA | cytosol | - | sbm | -
MMCD: Methylmalonyl-CoA decarboxylase | H+ + (S)-Methylmalonyl-CoA => CO2 + Propanoyl-CoA | cytosol | 4.1.1.9, 4.1.1.41 | ygfG | -
PTA2: Phosphate acetyltransferase | Phosphate + Propanoyl-CoA => CoA + Propanoyl phosphate | cytosol | 2.3.1.8, 2.3.1.222 | pta | -
MMM2: Methylmalonyl-CoA mutase | Succinyl-CoA => (R)-Methylmalonyl-CoA | cytosol | 5.4.99.2 | sbm | -
ALDD4: Aldehyde dehydrogenase (butanal, NAD) | Butanal + H2O + NAD+ => Butyrate (n-C4:0) + 2 H+ + NADH | cytosol | - | - | -
ALLTAMH: Allantoate amidohydrolase | Allantoate + 2 H2O + 2 H+ => CO2 + 2 Ammonium + (-)-Ureidoglycolate | cytosol | 3.5.3.9 | ylbB | -
ARAI: L-arabinose isomerase | L-Arabinose <=> L-Ribulose | cytosol | 5.3.1.4, 5.3.1.5 | araA | -
RBK_L1: L-ribulokinase (L-ribulose) | ATP + L-Ribulose => ADP + H+ + L-Ribulose 5-phosphate | cytosol | 2.7.1.16 | araB | -
RBP4E: L-ribulose-phosphate 4-epimerase | L-Ribulose 5-phosphate <=> D-Xylulose 5-phosphate | cytosol | 5.1.3.4 | sgaE or sgbE or araD | -
ALTRH: Altronate hydrolase | D-Altronate => 2-Dehydro-3-deoxy-D-gluconate + H2O | cytosol | 4.2.1.7 | uxaA | -
DDGLK: 2-dehydro-3-deoxygluconokinase | 2-Dehydro-3-deoxy-D-gluconate + ATP => 2-Dehydro-3-deoxy-D-gluconate 6-phosphate + ADP + H+ | cytosol | 2.7.1.45, 2.7.1.178 | kdgK | -
ASCBPL: L-ascorbate 6-phosphate lactonase | L-ascorbate-6-phosphate + H2O => 3-keto-L-gulonate-6-phosphate + H+ | cytosol | 3.1.1.- | yjfR | -
KG6PDC: 3-keto-L-gulonate 6-phosphate decarboxylase | 3-keto-L-gulonate-6-phosphate + H+ => CO2 + L-Xylulose 5-phosphate | cytosol | 4.1.1.85 | sgaH or sgbH | -
X5PL3E: L-xylulose 5-phosphate 3-epimerase | L-Xylulose 5-phosphate => L-Ribulose 5-phosphate | cytosol | 5.-.-.-, 5.1.3.22 | sgaU | -
CINNDO: Cinnamate dioxygenase | Trans-Cinnamate + H+ + NADH + O2 => Cis-3-(3-carboxyethenyl)-3,5-cyclohexadiene-1,2-diol + NAD+ | cytosol | 1.14.12.19 | hcaA1 and hcaA2 and hcaC and hcaD | -
DHCIND: 2,3-dihydroxycinnamate dehydrogenase | Cis-3-(3-carboxyethenyl)-3,5-cyclohexadiene-1,2-diol + NAD+ => 2,3-dihydroxicinnamic acid + H+ + NADH | cytosol | 1.3.1.87 | hcaB | -
CYTDH: Cytidine hydrolase | Cytidine + H2O => Cytosine + D-Ribose | cytosol | 3.2.2.3, 3.2.2.8 | yeiK or ybeK or yaaF | -
DHAPT: Dihydroxyacetone phosphotransferase | Dihydroxyacetone + Phosphoenolpyruvate => Dihydroxyacetone phosphate + Pyruvate | cytosol | 2.7.1.121 | SFV_1214 and SFV_1213 and ycgC and ptsH and ptsI | -
FCLPA: L-fuculose 1-phosphate aldolase | L-Fuculose 1-phosphate <=> Dihydroxyacetone phosphate + L-Lactaldehyde | cytosol | 4.1.2.17 | fucA | -
G3PD2: Glycerol-3-phosphate dehydrogenase (NADP) | Glycerol 3-phosphate + NADP+ <=> Dihydroxyacetone phosphate + H+ + NADPH | cytosol | 1.1.1.94 | gpsA | -
RMPA: Rhamnulose-1-phosphate aldolase | L-Rhamnulose 1-phosphate <=> Dihydroxyacetone phosphate + L-Lactaldehyde | cytosol | 4.1.2.19 | rhaD | -
TGBPA: Tagatose-bisphosphate aldolase | D-Tagatose 1,6-biphosphate <=> Dihydroxyacetone phosphate + Glyceraldehyde 3-phosphate | cytosol | 4.1.2.40 | gatZ and gatY | -
LCADi: Lactaldehyde dehydrogenase | H2O + L-Lactaldehyde + NAD+ => 2 H+ + L-Lactate + NADH | cytosol | 1.2.1.22 | aldA | -
LCARS: Lacaldehyde reductase (S-propane-1,2-diol forming) | H+ + L-Lactaldehyde + NADH <=> (S)-Propane-1,2-diol + NAD+ | cytosol | 1.1.1.77 | fucO | -
DC6PH: Diacetylchitobiose-6-phosphate hydrolase | Diacetylchitobiose-6-phosphate + H2O => N-Acetyl-D-glucosamine 6-phosphate + N-Acetyl-D-glucosamine | cytosol | - | celF | -
DHPTDNR: Dihydropteridine reductase | 6,7-Dihydropteridine + 3 H+ + NADPH => NADP+ + 5,6,7,8-tetrahydropteridine | cytosol | 1.5.1.34 | nfnB | - Closed in the default model.
DHPTDNRN: Dihydropteridine reductase (NADH) | 6,7-Dihydropteridine + 3 H+ + NADH => NAD+ + 5,6,7,8-tetrahydropteridine | cytosol | 1.5.1.34 | nfnB | - Closed in the default model.
DKGLCNR1: 2,5-diketo-D-gluconate reductase | 2,5-diketo-D-gluconate + H+ + NADPH => 2-Dehydro-L-gulonate + NADP+ | cytosol | - | yafB or yqhE | -
2DGULRGx: 2-Dehydro-L-gulonate reductase to gluconate (NADH) | 2-Dehydro-L-gulonate + H+ + NADH => D-Gluconate + NAD+ | cytosol | - | yiaE | -
GNK: Gluconokinase | ATP + D-Gluconate => 6-Phospho-D-gluconate + ADP + H+ | cytosol | 2.7.1.12 | gntK | -
2DGULRGy: 2-Dehydro-L-gulonate reductase to gluconate (NADPH) | 2-Dehydro-L-gulonate + H+ + NADPH => D-Gluconate + NADP+ | cytosol | - | yiaE | -
2DGULRx: 2-dehydro-L-gulonate reductase (NADH) | 2-Dehydro-L-gulonate + H+ + NADH => L-Idonate + NAD+ | cytosol | - | yiaE | -
2DGULRy: 2-dehydro-L-gulonate reductase (NADPH) | 2-Dehydro-L-gulonate + H+ + NADPH => L-Idonate + NADP+ | cytosol | - | yiaE | -
DKGLCNR2x: 2,5-diketo-D-gluconate reductase (NADH) | 2,5-diketo-D-gluconate + H+ + NADH => 5-Dehydro-D-gluconate + NAD+ | cytosol | - | yiaE | -
DKGLCNR2y: 2,5-diketo-D-gluconate reductase (NADPH) | 2,5-diketo-D-gluconate + H+ + NADPH => 5-Dehydro-D-gluconate + NADP+ | cytosol | 1.1.1.215 | yiaE | -
DOGULNR: 2,3 dioxo-L-gulonate reductase | 2,3-Dioxo-L-gulonate + H+ + NADH => 3-Dehydro-L-gulonate + NAD+ | cytosol | 1.1.1.130 | yiaK | -
3KGK: 3-keto-L-gulonate kinase | 3-Dehydro-L-gulonate + ATP => 3-keto-L-gulonate-6-phosphate + ADP + H+ | cytosol | 2.7.1.53 | lyxK | -
DTARTD: D(-)-tartrate dehydratase | D-tartrate => H2O + Oxaloacetate | cytosol | 4.2.1.81 | fumA | -
FCI: L-fucose isomerase | L-Fucose <=> L-fuculose | cytosol | 5.3.1.3 | fucI | -
FRUK: Fructose-1-phosphate kinase | ATP + D-Fructose 1-phosphate => ADP + D-Fructose 1,6-bisphosphate + H+ | cytosol | 2.7.1.56 | fruK | -
FRULYSE: Fructoselysine 3-epimerase | Psicoselysine <=> Fructoselysine | cytosol | - | yhfP | -
FRULYSK: Fructoselysine Kinase | ATP + Fructoselysine => ADP + Fructoselysine Phosphate + H+ | cytosol | - | yhfQ | -
G2PP: Glycerol-2-phosphate phosphatase | Glycerol 2-phosphate + H2O => Glycerol + Phosphate | cytosol | 3.1.3.19 | suhB | -
GLYK: Glycerol kinase | ATP + Glycerol => ADP + Glycerol 3-phosphate + H+ | cytosol | 2.7.1.30 | glpK | -
G3PT: Glycerol-3-phosphatase | Glycerol 3-phosphate + H2O => Glycerol + Phosphate | cytosol | 3.1.3.2, 3.1.3.21 | SFV_0805 | -
G2PPpp: Glycerol 2-phosphate phosphatase (periplasmic) | Glycerol 2-phosphate + H2O => Glycerol + Phosphate | periplasm | 3.1.3.19 | aphA | -
GAL1PPpp: D-galactose 1-phosphatase | Alpha-D-Galactose 1-phosphate + H2O => D-Galactose + Phosphate | periplasm | 3.1.3.94 | agp | -
GALCTLO: L-galactonate oxidoreductase | L-Galactonate + NAD+ => H+ + NADH + D-Tagaturonate | cytosol | 1.1.1. | yjjN | -
GUI2: Glucuronate isomerase (D-galacturonate) | D-Galacturonate <=> D-Tagaturonate | cytosol | 5.3.1.12 | uxaC | -
TAGURr: Tagaturonate reductase | D-Altronate + NAD+ <=> H+ + NADH + D-Tagaturonate | cytosol | 1.1.1.58 | uxaB | -
GALCTND: Galactonate dehydratase | D-Galactonate => 2-Dehydro-3-deoxy-D-galactonate + H2O | cytosol | 4.2.1.140, 4.2.1.6 | dgoD | -
DDGALK: 2-dehydro-3-deoxygalactonokinase | 2-Dehydro-3-deoxy-D-galactonate + ATP => 2-Dehydro-3-deoxy-D-galactonate 6-phosphate + ADP + H+ | cytosol | 2.7.1.58, 2.7.1.178 | dgoK | -
GALM2pp: Aldose-1-epimerase | Beta D-Galactose => D-Galactose | periplasm | 5.1.3.3 | galM | -
GALS3: A-galactosidase (melibiose) | H2O + Melibiose => D-Galactose + D-Glucose | cytosol | 3.2.1.22 | melA | -
GALKr: Galactokinase | ATP + D-Galactose <=> ADP + Alpha-D-Galactose 1-phosphate + H+ | cytosol | 2.7.1.6 | wcaK or galK | -
GLCRD: Glucarate dehydratase | D-Glucarate => 5-Dehydro-4-deoxy-D-glucarate + H2O | cytosol | 4.2.1.40 | ygcY or ygcX | -
GLCRAL: 5-dehydro-4-deoxyglucarate aldolase | 5-Dehydro-4-deoxy-D-glucarate => 2-Hydroxy-3-oxopropanoate + Pyruvate | cytosol | 4.1.2.20 | garL | -
HPYRI: Hydroxypyruvate isomerase | Hydroxypyruvate <=> 2-Hydroxy-3-oxopropanoate | cytosol | 5.3.1.22 | hyi | -
TRSARr: Tartronate semialdehyde reductase | 2-Hydroxy-3-oxopropanoate + H+ + NADH <=> (R)-Glycerate + NAD+ | cytosol | 1.1.1.60 | yhaE | -
HPYRRx: Hydroxypyruvate reductase (NADH) | H+ + Hydroxypyruvate + NADH => (R)-Glycerate + NAD+ | cytosol | 1.1.1.26, 1.1.1.29, 1.1.1.81 | ghrA or yiaE | -
HPYRRy: Hydroxypyruvate reductase (NADPH) | H+ + Hydroxypyruvate + NADPH => (R)-Glycerate + NADP+ | cytosol | 1.1.1.79, 1.1.1.81 | ghrA or yiaE | -
LACZpp: B-galactosidase | H2O + Lactose => D-Galactose + D-Glucose | periplasm | 3.2.1.23, 3.2.1.108 | bglX | -
LYXI: Lyxose isomerase | L-Lyxose => L-Xylulose | cytosol | 5.3.1.- | rhaA | -
XYLK2: L-xylulokinase | ATP + L-Xylulose => ADP + H+ + L-Xylulose 5-phosphate | cytosol | 2.7.1.53 | araB or lyxK | -
MANAO: Mannonate oxidoreductase | D-Mannonate + NAD+ <=> D-Fructuronate + H+ + NADH | cytosol | 1.1.1.57 | uxuB | -
GUI1: Glucuronate isomerase (D-glucuronate) | D-Glucuronate <=> D-Fructuronate | cytosol | 5.3.1.12 | uxaC | -
MANPGH: 2-O-alpha-mannosyl-6-phosphate-D-glycerate hydrolase | H2O + 2(alpha-D-Mannosyl-6-phosphate)-D-glycerate => (R)-Glycerate + D-Mannose 6-phosphate | cytosol | 3.2.1.170 | ybgG | -
MN6PP: Mannose 6-phosphate phosphatase | H2O + D-Mannose 6-phosphate => D-Mannose + Phosphate | cytosol | - | SFV_0805 | -
HEX4: Hexokinase (D-mannose:ATP) | ATP + D-Mannose => ADP + H+ + D-Mannose 6-phosphate | cytosol | 2.7.1.1, 2.7.1.7 | - | -
MNNH: D-mannonate hydrolyase | D-Mannonate => 2-Dehydro-3-deoxy-D-gluconate + H2O | cytosol | 4.2.1.8 | uxuA | -
MICITDr: 2-methylisocitrate dehydratase | Cis-2-Methylaconitate + H2O <=> Methylisocitrate | cytosol | 4.2.1.99 | acnB | -
OBTFL: 2-Oxobutanoate formate lyase | 2-Oxobutanoate + CoA => Formate + Propanoyl-CoA | cytosol | 2.3.1.54 | ((pflA and pflB) and yfiD) or (pflA and pflB) or (pflA and tdcE) | -
FORCT: Formyl-CoA Transferase | Formyl-CoA(4-) + Oxalate <=> Formate + Oxalyl-CoA | cytosol | 2.8.3.16 | SFV_2433 | -
OXCDC: Oxalyl-CoA decarboxylase | H+ + Oxalyl-CoA => CO2 + Formyl-CoA(4-) | cytosol | 4.1.1.8 | SFV_2432 | -
PFK_2: Phosphofructokinase | ATP + D-Tagatose 6-phosphate => ADP + H+ + D-Tagatose 1,6-biphosphate | cytosol | 2.7.1.11, 2.7.1.144, 2.7.1.56 | pfkA | -
PGLYCP: Phosphoglycolate phosphatase | 2-Phosphoglycolate + H2O => Glycolate + Phosphate | cytosol | 3.1.3.18 | gph | -
PHYTSpp: Phytase (periplasm) | 6 H2O + Myo-Inositol hexakisphosphate => Myo-Inositol + 6 Phosphate | periplasm | - | appA | -
GUR1PPpp: Glucuronate 1-phosphate phosphatase (periplasm) | D-Glucuronate 1-phosphate + H2O => D-Glucuronate + Phosphate | periplasm | - | - | -
PPM2: Phosphopentomutase 2 (deoxyribose) | 2-Deoxy-D-ribose 1-phosphate <=> 2-Deoxy-D-ribose 5-phosphate | cytosol | 5.4.2.7 | deoB | -
DRPA: Deoxyribose-phosphate aldolase | 2-Deoxy-D-ribose 5-phosphate => Acetaldehyde + Glyceraldehyde 3-phosphate | cytosol | 4.1.2.4 | deoC | -
ALDD2x: Aldehyde dehydrogenase (acetaldehyde, NAD) | Acetaldehyde + H2O + NAD+ => Acetate + 2 H+ + NADH | cytosol | 1.2.1.3, 1.2.1.5 | aldH | -
ALDD2y: Aldehyde dehydrogenase (acetaldehyde, NADP) | Acetaldehyde + H2O + NADP+ => Acetate + 2 H+ + NADPH | cytosol | 1.2.1.4, 1.2.1.-, 1.2.1.5 | aldB | -
PPPNDO: Phenylpropanoate Dioxygenase | H+ + NADH + O2 + Phenylpropanoate => Cis-3-(3-carboxyethyl)-3,5-cyclohexadiene-1,2-diol + NAD+ | cytosol | 1.14.12.19 | hcaA1 and hcaA2 and hcaC and hcaD | -
DHPPD: 2,3-dihydroxyphenylpropionate dehydrogenase | Cis-3-(3-carboxyethyl)-3,5-cyclohexadiene-1,2-diol + NAD+ => 3-(2,3-Dihydroxyphenyl)propanoate + H+ + NADH | cytosol | 1.3.1.87 | hcaB | -
R1PK: Ribose 1-phosphokinase | ATP + Alpha-D-Ribose 1-phosphate => ADP + H+ + D-Ribose 1,5-bisphosphate | cytosol | - | - | -
R5PPpp: Ribose 5-phosphate phosphatase | H2O + Alpha-D-Ribose 5-phosphate => Phosphate + D-Ribose | periplasm | - | aphA | -
RMI: L-rhamnose isomerase | L-Rhamnose <=> L-Rhamnulose | cytosol | 5.3.1.14 | rhaA | -
RMK: Rhamnulokinase | ATP + L-Rhamnulose => ADP + H+ + L-Rhamnulose 1-phosphate | cytosol | 2.7.1.5 | rhaB | -
TAUDO: Taurine dioxygenase | 2-Oxoglutarate + O2 + Taurine => Aminoacetaldehyde + CO2 + H+ + Sulfite + Succinate | cytosol | 1.14.11.17 | tauD | -
TARTD: L(+)-tartrate dehydratase | L-tartrate => H2O + Oxaloacetate | cytosol | 4.2.1.32 | ttdA and ttdB | -
TRE6PH: Trehalose-6-phosphate hydrolase | H2O + Alpha,alpha'-Trehalose 6-phosphate => D-Glucose 6-phosphate + D-Glucose | cytosol | 3.2.1.93, 3.2.1.122 | treC | -
TRE6PP: Trehalose-phosphatase | H2O + Alpha,alpha'-Trehalose 6-phosphate => Phosphate + Trehalose | cytosol | 3.1.3.12 | otsB | -
TREH: Alpha,alpha-trehalase | H2O + Trehalose => 2 D-Glucose | cytosol | 3.2.1.28 | treF | -
TREHpp: Alpha,alpha-trehalase (periplasm) | H2O + Trehalose => 2 D-Glucose | periplasm | 3.2.1.28 | treA | -
URIH: Uridine hydrolase | H2O + Uridine => D-Ribose + Uracil | cytosol | 3.2.2.3 | yeiK or ybeK or yaaF | -
XYLK: Xylulokinase | ATP + D-Xylulose => ADP + H+ + D-Xylulose 5-phosphate | cytosol | 2.7.1.17 | araB or xylB | -
TAG1PK: D Tagatose 1 phosphate kinase | ATP + D-Tagatose-1-phosphate => ADP + H+ + D-Tagatose 1,6-biphosphate | cytosol | - | pfkB | -
CHITPH: Chitobiose-6-phosphate hydrolase | Chitobiose-6-phosphate + H2O => N-Acetyl-D-glucosamine 6-phosphate + N-Acetyl-D-glucosamine | cytosol | - | celF | - Closed in the default model.
2HH24DDH1_copy1: 2hh24dd hydratase | 2-Hydroxyhepta-2-4-dienedioate + H2O => 2,4-Dihydroxyhept-2-enedioate | cytosol | - | hpaH | -
2HH24DDH1_copy2: 2hh24dd hydratase | 2-Hydroxyhepta-2-4-dienedioate + H2O <=> 2,4-Dihydroxyhept-2-enedioate | cytosol | - | hpaH | -
OP4ENH: 2-oxopent-4-enoate hydratase | H2O + 2-Oxopent-4-enoate => 4-Hydroxy-2-oxopentanoate | cytosol | 4.2.1.80 | hpaH | -
SUCR: Sucrose hydrolyzing enzyme | H2O + Sucrose => D-Fructose + D-Glucose | cytosol | 3.2.1.26, 3.2.1.10, 2.4.1.9, 2.4.1.10, 3.2.1.48, 3.2.1.20, 2.4.1.4 | SFV_2422 | -
ARABDI: L-fucose isomerase | D Arabinose <=> D-Ribulose | cytosol | 5.3.1.3 | fucI | -
GGGABADr: Gamma-glutamyl-gamma aminobutyric acid dehydrogenase | Gamma-glutamyl-gamma-butyraldehyde + H2O + NADP+ <=> Gamma-glutamyl-gamma aminobutyric acid + 2 H+ + NADPH | cytosol | 1.2.1.- | aldH | -
GGGABAH: Gamma-glutamyl-gamma-aminobutyric acid hydrolase | Gamma-glutamyl-gamma aminobutyric acid + H2O => 4-Aminobutanoate + L-Glutamate | cytosol | 3.5.1.94 | puuD | -
GGPTRCS: Gamma glutamyl putrescine synthase | ATP + L-Glutamate + Putrescine => ADP + Gamma-glutamyl-putrescine + H+ + Phosphate | cytosol | 6.3.1.11 | SFV_1311 | -
GGPTRCO: Gamma glutamyl putrescine oxidase | Gamma-glutamyl-putrescine + H2O + O2 => Gamma-glutamyl-gamma-butyraldehyde + Hydrogen peroxide + Ammonium | cytosol | - | ordL | -

Genes: lyxK, yiaE, yrbH, gutQ, amyA, malS, bglA, acs, yfeU, nanA, yaaF, nagA, aldH, aldB, ylbB, araA, uxaA, malQ, yhcJ, yhcI, yjfR, hcaA1, hcaA2, hcaC, hcaD, yeiK, ybeK, SFV_1214, SFV_1213, ycgC, ptsH, ptsI, hcaB, celF, nfnB, dgoK, yafB, yqhE, kdgK, yiaK, fumA, deoC, SFV_0805, fucI, fucA, SFV_2433, fruK, yhfN, yhfP, yhfQ, suhB, aphA, gpsA, nagB, agp, yjjN, dgoD, wcaK, galK, galM, melA, puuD, ordL, SFV_1311, ylaD, garL, ygcY, ygcX, glpK, yajF, hyi, ghrA, sgaH, sgbH, gntK, bglX, aldA, fucO, rhaA, mtlD, manA, uxuB, ybgG, malP, ygfG, sbm, uxuA, acnB, malZ, pflA, pflB, yfiD, tdcE, SFV_2432, pfkA, gph, yqaB, pgm, uxaC, appA, ygfH, yhfW, deoB, tdcD, pta, rbsK, araB, sgaE, sgbE, araD, rhaB, rhaD, tauD, gatZ, gatY, uxaB, ttdA, ttdB, treC, otsB, treF, treA, yhaE, galT, srlD, galE, sgaU, xylB, pfkB, hpaH, SFV_2422